Organism: Homo sapiens
Source: miRTarBase
Content: experimentally tested microRNA to target interactions; genes are those of the organism named

Repressed targets with strong evidence (2):
- MYC (MYC proto-oncogene, bHLH transcription factor): Luciferase reporter assay, Northern blot, qRT-PCR, Western blot; PMID 27725860
- NR0B1 (nuclear receptor subfamily 0 group B member 1): Luciferase reporter assay; PMID 24104199

Weak evidence from HITS-CLIP, PMID 19536157 (1):
PER2

Weak evidence from HITS-CLIP, PMID 23313552 (5):
- C3orf36 (chromosome 3 putative open reading frame 36)
- MYO1B (myosin IB)
- STK38 (serine/threonine kinase 38)
- TOP2A (DNA topoisomerase II alpha)
- WASL (WASP like actin nucleation promoting factor)

Weak evidence from HITS-CLIP, PMID 23824327 (18):
USP6NL ZNF713 ERP44 CNN3 KLHL12 PAPOLG SCO1 SLC35B3 LPCAT3 TMTC1 ARL4C TAPBP BNC2 LIX1 TFDP3 ISL1 GALNT13 SCYL3

Weak evidence from HITS-CLIP, PMID 27418678 (3):
- CADPS (calcium dependent secretion activator)
- FOXP1 (forkhead box P1)
- PAG1 (phosphoprotein membrane anchor with glycosphingolipid microdomains 1)

Weak evidence from PAR-CLIP, HITS-CLIP, PMID 21572407 (1):
PABPC3

Weak evidence from PAR-CLIP, PMID 20371350 (27):
ACVR2A, ANP32E, C1orf21, CEBPB, CSTF2, DDX21, EIF4A3, FOXC1, FXR1, HNRNPF, LSM12, MSH6, NUP155, PPWD1, PTCH1, RBPJ, RUNDC3B, SESN3, SLC35E2A, SON, TCHHL1, TEAD1, TMEM98, TTC19, TWF1,
YWHAQ, ZNF146

Weak evidence from PAR-CLIP, PMID 21572407 (31):
USP48, SH3GLB1, TSC22D2, MRPL35, CHERP, GTF2E1, TRIM66, ZNF543, CLIC4, TTC8, RBM23, ZNF275, CHAC1, VLDLR, ENC1, SLC7A5P2, RCAN2, PABPC1, FNBP1L, PPP4R2, PIP4K2C, DHODH, BCLAF1, ZNF138, LMNB2,
ROBO1, MDM2, SUPT7L, RIMOC1, MSMO1, GFPT1

Weak evidence from PAR-CLIP, PMID 22012620 (12):
- GHSR (growth hormone secretagogue receptor)
- SPIC (Spi-C transcription factor)
- C21orf91 (chromosome 21 open reading frame 91)
- PMEPA1 (prostate transmembrane protein, androgen induced 1)
- ELOVL6 (ELOVL fatty acid elongase 6)
- DMD (dystrophin)
- PRKAA1 (protein kinase AMP-activated catalytic subunit alpha 1)
- RFX7 (regulatory factor X7)
- TXNIP (thioredoxin interacting protein)
- INIP (INTS3 and NABP interacting protein)
- ERGIC2 (ERGIC and golgi 2)
- ANKRD28 (ankyrin repeat domain 28)

Weak evidence from PAR-CLIP, PMID 22100165 (5):
RABIF, FRS2, PROX2, POFUT3, PCDH10

Weak evidence from PAR-CLIP, PMID 22291592 (2):
- TAOK1 (TAO kinase 1)
- TMTC2 (transmembrane O-mannosyltransferase targeting cadherins 2)

Weak evidence from PAR-CLIP, PMID 23446348 (12):
GPBP1L1 ARPP19 SENP3 CDCA4 SLC46A1 CHIC1 CPEB4 LRRC63 SINHCAF NT5DC1 NUFIP2 TMF1

Weak evidence from PAR-CLIP, PMID 23592263 (14):
TMED7, CRB1, CDKN1B, FNDC3A, CNOT6L, ACADSB, RAD51AP1, TNRC6B, PELO, LONRF1, NEGR1, SOX4, STX6, PCBP1

Weak evidence from PAR-CLIP, PMID 23708386 (1):
ZNF99

Weak evidence from PAR-CLIP, PMID 24398324 (3):
- SYPL1 (synaptophysin like 1)
- RNFT1 (ring finger protein, transmembrane 1)
- CELSR3 (cadherin EGF LAG seven-pass G-type receptor 3)

Weak evidence from PAR-CLIP, PMID 26701625 (1):
- DDOST (dolichyl-diphosphooligosaccharide--protein glycosyltransferase non-catalytic subunit)

Weak evidence from PAR-CLIP, PMID 27292025 (3):
- BLOC1S5 (biogenesis of lysosomal organelles complex 1 subunit 5)
- EIF2S3 (eukaryotic translation initiation factor 2 subunit gamma)
- RO60 (Ro60, Y RNA binding protein)

microRNA: hsa-miR-561-3p
